OR4N5 (olfactory receptor, family 4, subfamily N, member 5)
Signalling relations curated in SPIKE. Organism: Homo sapiens.

Member of: Olfactory receptors-F4 (family)